Candidate Homo sapiens genes, from OCR of the figure and alias matching: TGFBR1, SMURF2, SMURF1, TF

Caption: TGFβ Smad-dependent signaling pathway: TGFβ exerts its effect by binding and activating type II receptor (TGFβR2) and then type I receptor (TGFβR1). After phosphorylation, TGFβR2 phosphorylates TGFβR1, which subsequently phosphorylates and activates R-Smads (Smad2/3). Activated R-Smads are released from receptors then form a heterotrimeric complex with co-Smad (Smad4), which is translocated into the nucleus to regulate transcription of the target gene. I-Smads (Smad6 and Smad7) shows inhibitory Smad interaction and interfere with the activation of R-Smads while Smurf1/2 targets TGFβR-1 and TGFβR-2 along with various Smad family proteins for proteasome-mediated degradation.
Paper: Role of transforming growth factor beta in corneal function, biology and pathology. Ashish Tandon, et al. Curr Mol Med. ;10(6):565-578. PMC3048459, F3
Pathway figure: TGFB Smad-dependent signaling pathway: TGFB exerts its effect by binding and activating type II receptor (TGFBR2) and then type I receptor (TGFBR1)
